Class: protein

Ligands:
HTI-1 (pEC50 6.4; plasmodium falciparum dd2; SYBR Green I assay; PMID 32860739)
HTI-1 (pEC50 6.4; plasmodium falciparum 3d7; SYBR Green I assay; PMID 32860739)
TCMDC-125163 (pEC50 6.0; plasmodium falciparum k1; SYBR Green I assay; PMID 25894322)
TCMDC-125163 (pEC50 5.8; plasmodium falciparum 3d7; SYBR Green I assay; PMID 25894322)

Target: Plasmodium falciparum hexose transporter
Family: Transporters (Plasmodium spp.)